A lipid-related gene of Mus musculus (LIPID MAPS Proteome Database).

GO function: acyl-CoA hydrolase activity (IDA); palmitoyl-CoA hydrolase activity (IEA)
GO process: acyl-CoA metabolic process (IEA)
GO component: cytosol (IDA)
Domains: Acyl-CoA thioester hydrolase/bile acid-CoA amino acid N-acetyltransferase; Acyl-CoA thioesterase, long chain; Alpha/Beta hydrolase fold; BAAT/Acyl-CoA thioester hydrolase C-terminal

This is Acot3, acyl-CoA thioesterase 3 (Mus musculus).